Complex: Zipzap/p200-Srf-p49/STRAP-Nkx2.5 complex
Species: Mus musculus
Database: CORUM
Description: Zipzap may serve as a transcription co-activator for the regulation of cardiac gene expression.
Synonyms: Arid2-Srf-Srfbp1-Nkx-2-5 complex
Functions: regulation of transcription, DNA-templated
Cell line: NIH3T3 cells
Purification: anti bait coimmunoprecipitation
Reference: PMID 16782067

Subunits (4):
- Srfbp1 (serum response factor binding protein 1): Serum response factor-binding protein 1
- Arid2 (AT-rich interaction domain 2): Protein Arid2
- Nkx2-5 (NK2 homeobox 5): Homeobox protein Nkx-2.5
- Srf (serum response factor): Serum response factor
